Polypeptide chain elongation in Drosophila willistoni (Fruit fly)

Class: Protein biosynthesis

Member: Elongation factor G, mitochondrial, gene mEFG1, UniProt B4MZW9
  Location: Mitochondrion
  Function: Mitochondrial GTPase that catalyzes the GTP-dependent ribosomal translocation step during translation elongation. During this step, the ribosome changes from the pre-translocational (PRE) to the post-translocational (POST) state as the newly formed A-site-bound peptidyl-tRNA and P-site-bound deacylated tRNA move to the P and E sites, respectively. Catalyzes the coordinated movement of the two tRNA molecules, the mRNA and conformational changes in the ribosome. Essential during development as it acts as a retrograde signal from mitochondria to the nucleus to slow down cell proliferation if mitochondrial energy output is low (By similarity).
  Evidence for the pathway: by sequence model
